MIR337 (Homo sapiens): relations recorded in Comparative Toxicogenomics Database
Pathway Commons computed the links between genes from records about chemicals. Many just mean that two genes share a chemical or a treatment in the cited papers.

MIR337 controls expression of BAX [PMID 34697729]; BCL2 [PMID 34697729]; CASP3 [PMID 34697729]; CXCL8 [PMID 34697729]; DUSP1 [PMID 34697729]; IL6 [PMID 34697729]; SKP2 [PMID 34697729]; TNF [PMID 34697729].
MIR337 has its expression controlled by IL1B.
MIR337 is affected by 2,3,7,8-tetrachlorodibenzodioxine [PMID 30096437]; hydrogen peroxide [PMID 26339600]; progesterone [PMID 22950660].